PLRG1 (Homo sapiens): relations recorded in Comparative Toxicogenomics Database

PLRG1 is affected by 2-methylcholine [PMID 21179406]; 5-fluorouracil [PMID 16391804]; Lactic Acid [PMID 30851411]; acrylamide [PMID 28959563, 32763439]; aflatoxin B1 [PMID 27153756]; atrazine [PMID 22378314]; bisphenol A [PMID 31601247, 37567409]; copper(II) oxide [PMID 22077320]; cyclosporin A [PMID 25562108]; deoxynivalenol [PMID 31863870, 35307453]; dicrotophos [PMID 28302478]; diethylstilbestrol [PMID 36621641]; fulvestrant [PMID 31601247]; hydralazine [PMID 17183730]; hydrogen peroxide [PMID 20044591]; irinotecan [PMID 16391804]; ivermectin [PMID 32959892]; ozone [PMID 35430440]; picoxystrobin [PMID 33512557]; ribonucleotide; sunitinib [PMID 31533062]; theophylline [PMID 18951874]; valproic acid [PMID 17183730].